Variant: DVL3 gain-of-function mutation
KEGG variant 1857v1, Homo sapiens
Type: Gain of function
Gene: DVL3  segment polarity protein dishevelled homolog DVL-3

Variations
mutations; OmimVar: 601368

Networks
WNT signaling (nt06505)
Cadherin signaling (nt06549)

Diseases
Robinow syndrome (H00485)

References
Guasto A and Cormier-Daire V. Signaling Pathways in Bone Development and Their Related Skeletal Dysplasia. Int J Mol Sci 22:4321 (2021) PMID:33919228
